Compound: Paspalic acid
KEGG compound C22432

Properties:
- Formula: C16H16N2O2
- Exact mass: 268.1212
- Mol weight: 268.31

Reactions:
- Elymoclavine + 2 NADPH + 2 H+ + 2 Oxygen <=> Paspalic acid + 2 NADP+ + 3 H2O (R12828, EC 1.14.13.-)
- Paspalic acid <=> Lysergic acid (R12829)

Pathways:
- Indole alkaloid biosynthesis (map00901)
- Biosynthesis of secondary metabolites (map01110)

Cross-references:
- CAS: 5516-88-1
- PubChem: 497619791
